L-threonine biosynthesis
GO-CAM causal activity model. Organism: Saccharomyces cerevisiae S288C.
Gene products: THR1, THR4

Steps, upstream to downstream:
1. homoserine kinase activity, enabled by THR1 [automatically integrated combinatorial: GO_REF:0000123]
   ATP(4-) + L-homoserine zwitterion => hydron + ADP(3-) + O-phosphonato-L-homoserine(2-) [GO_REF:0000123]
   occurs in: cytosol [GO_REF:0000123]
   part of: L-threonine biosynthetic process [GO_REF:0000123]
   provides input for step 2 (THR4 threonine synthase activity) [automatically integrated combinatorial: GO_REF:0000123]
2. threonine synthase activity, enabled by THR4 [automatically integrated combinatorial: GO_REF:0000123]
   water + O-phosphonato-L-homoserine(2-) => hydrogenphosphate + L-threonine zwitterion [GO_REF:0000123]
   occurs in: cytosol [GO_REF:0000123]
   part of: L-threonine biosynthetic process [GO_REF:0000123]